dimethylsulfoniopropanoate biosynthesis III (algae and phytoplankton)

Organisms with evidence: Emiliania huxleyi, Melosira nummuloides, Tetraselmis, Ulva intestinalis, Ulva lactuca
Source: MetaCyc

Identifier: PWY-6053
Synonyms: DMSP biosynthesis; dimethylsulfoniopropionate biosynthesis III (algae)
Pathway class: Dimethylsulfoniopropanoate Biosynthesis
Expected taxonomic range: Acropora; Dinophyceae; Alphaproteobacteria; Haptophyceae; stramenopiles; Rhodophyta; Chlorophyta
Expected taxonomic range: Haptophyta; Stramenopiles; Rhodophyta; Chlorophyta
References: PMID 9202120, 17068264, 15181109, 12450799

Summary:
General Background

Dimethylsulfoniopropionate (DMSP) is an osmolyte of many marine algae and certain plants [PMID 15181109]. In marine phytoplankton DMSP is also used as a predator deterrent and an antioxidant [PMID 17068264].

Biological degradation of DMSP is the main source for dimethyl sulfide (DMS) in the marine environment [PMID 12450799] (see dimethylsulfoniopropanoate degradation I (cleavage)). The degradation of DMSP to DMS and subsequent exchange of DMS across the ocean-atmosphere boundary is the main natural source of sulfur to the atmosphere. The flux of DMS from the ocean to the atmosphere is estimated at about 1.5 x 10(13) g of sulfur annually. Once in the atmosphere, DMS plays a major part in cloud formation and potentially in climate regulation.

About This Pathway

Initial studies performed with the green macroalga Ulva lactuca showed that L-methionine was the source of the sulfur atom and both methyl groups in DMSP, and that the α carbon of methionine was the source of the carboxyl group [Greene62, Kahn64]. However, the exact sequence of reactions was not determined until much later, when the pathway for DMSP biosynthesis in the related alga Ulva intestinalis was confirmed by in vivo isotope labelling [PMID 9202120].

Starting from methionine, the pathway includes transamination, reduction, and S-methylation (in this order) producing the novel sulfonium compound dimethylsulfonio-2-hydroxybutanoate, which is oxidatively decarboxylated to DMSP.

The pathway intermediates were found in several other species, including the prymnesiophyte Emiliania huxleyi, the diatom Melosira nummuloides, and a species of Tetraselmis, a prasinophyte [PMID 9202120].

As of 2008, none of the enzymes that participate in this pathway has been characterized.

Steps:
1. L-methionine + a 2-oxo carboxylate <=> 4-(methylsulfanyl)-2-oxobutanoate + a proteinogenic amino acid (EC 2.6.1.88; R15-RXN)
   enzyme: methionine-oxo-acid transaminase [Escherichia coli], encoded by ybdL (b0600); cofactors: pyridoxal 5'-phosphate; located in cytosol
   enzyme: methionine-oxo-acid transaminase [Klebsiella pneumoniae], encoded by tyrB (O85746); cofactors: pyridoxal 5'-phosphate; inhibited by carboxymethoxylamine, L-canaline
   enzyme: methionine-glutamine aminotransferase [Bacillus subtilis], encoded by mtnE (BSU13580)
   enzyme: methionine transaminase [Arabidopsis thaliana], encoded by BCAT4 (At3g19710); located in cytosol
2. 4-(methylsulfanyl)-2-oxobutanoate + NADPH + H+ => 2-hydroxy-4-(methylsulfanyl)butanoate + NADP+ (EC 1.1.1.M69; RXN-9753)
   enzyme: 4-(methylsulfanyl)-2-oxobutanoate dehydrogenase, gene not recorded
3. 2-hydroxy-4-(methylsulfanyl)butanoate + S-adenosyl-L-methionine => dimethylsulfonio-2-hydroxybutanoate + S-adenosyl-L-homocysteine (EC 2.1.1.373; RXN-9754)
   enzyme: 2-hydroxy-4-(methylsulfanyl)butanoate S-methyltransferase, gene not recorded
4. dimethylsulfonio-2-hydroxybutanoate + H2O + 2 oxidized unknown electron carrier => dimethylsulfoniopropanoate + CO2 + 2 reduced unknown electron carrier (EC 1.17.99.-; RXN-9755)
   enzyme: dimethylsulfonio-2-hydroxybutanoate hydroxylase/decarboxylase, gene not recorded

Genes (4): ybdL, tyrB, mtnE, BCAT4
